Ligand: DCLK1-IN-1
Type: synthetic organic

Targets:
1. doublecortin like kinase 1 [DCLK1] (inhibitor, inhibition; pKd 7.0; human; PMID 32251410)
2. doublecortin like kinase 1 [DCLK1] (inhibitor, inhibition; pIC50 6.6; human; PMID 32251410)
3. doublecortin like kinase 1 [DCLK1] (inhibitor, inhibition; pIC50 8.0; human; PMID 32251410)
4. doublecortin like kinase 2 [DCLK2] (inhibitor, inhibition; pIC50 7.5; human; PMID 32251410)
5. leucine rich repeat kinase 2 [LRRK2] (inhibitor, inhibition; pIC50 5.2; human; PMID 32251410)
6. mitogen-activated protein kinase 7 [MAPK7] (inhibitor, inhibition; pIC50 5.7; human; PMID 32251410)